RALGDS (Homo sapiens): relations recorded in Comparative Toxicogenomics Database
Pathway Commons computed the links between genes from records about chemicals. Many just mean that two genes share a chemical or a treatment in the cited papers.

RALGDS has its expression controlled by TGFB1 [PMID 30165855].
RALGDS has its state changed by ABCB1 [PMID 25728017, 28903495]; ALAD [PMID 16341691, 19515364, 20510440, 28903495, 30025905, 30081045]; ALDH2 [PMID 28212632, 28903495]; BACH1 [PMID 28903495, 36096218]; GCLM [PMID 25728017, 28903495]; GSTT1 [PMID 25728017, 28903495]; HECTD4 [PMID 28212632, 28903495]; MT2A [PMID 22005883, 28903495]; MYL2 [PMID 28212632, 28903495]; SLC11A2 [PMID 25483413, 28903495]; SLC4A7 [PMID 17687451, 28903495]; STIM1 [PMID 24953315, 28903495]; TRPC1 [PMID 24953315, 28903495]; VDR [PMID 19515364, 20692022, 23433214, 28903495].
RALGDS is affected by (-)-demecolcine [PMID 23649840]; 17beta-estradiol [PMID 30165855]; 4-hydroxynon-2-enal [PMID 12419474]; 5-aza-2'-deoxycytidine [PMID 17145863, 23300844]; Copper [PMID 30911355]; Lactic Acid [PMID 30851411]; N(alpha)-methyl-L-tryptophan [PMID 31054353]; Zinc deficiency [PMID 18593933]; acrolein [PMID 32699268]; aflatoxin B1 [PMID 21641981, 22100608]; alpha-pinene [PMID 32699268]; antimycin A [PMID 33512557]; benzo[a]pyrene [PMID 30157460, 32234424]; benzo[e]pyrene [PMID 30157460]; bisphenol A [PMID 31601247]; cadmium atom [PMID 35301059]; chelator [PMID 30911355]; cisplatin [PMID 23300844, 27392435, 27594783]; cobalt dichloride [PMID 19376846]; cyclosporin A [PMID 27989131]; deguelin [PMID 33512557]; doxorubicin [PMID 29803840]; ethyl methanesulfonate [PMID 23649840]; formaldehyde [PMID 23649840]; fulvestrant [PMID 31601247].
RALGDS is affected by hydralazine [PMID 17183730]; lead(0) [PMID 28903495]; methapyrilene [PMID 30157460]; methyl methanesulfonate [PMID 23649840]; ozone [PMID 32699268]; paracetamol [PMID 21420995, 22230336, 33387578]; potassium chromate [PMID 22714537]; quercetin [PMID 21632981]; silver molecular entity [PMID 29703973]; sodium arsenite [PMID 28589171]; valproic acid [PMID 17183730, 25979313]; volatile organic compound [PMID 32699268]; vorinostat [PMID 27188386].